Oxathiapiprolin: biotransformation pathway (enviPath, EAWAG-SOIL)

Degradation pathway of Oxathiapiprolin, based on a EFSA assessment study from January 2015